Reaction: O2 + Reduced acceptor + Pregnenolone <-> H2O + Acceptor + 21-Hydroxypregnenolone (SABIO-RK)
Pathways: Steroid hormone biosynthesis
KEGG Reaction: R03784